Lamb1: innate immunity interactions
Curated in InnateDB. Organism: Mus musculus.

Eed interacts with Lamb1 (physical association). coimmunoprecipitation, stem cell, embryo, PMID 24457600; affinity chromatography technology, PMID 24457600